Reaction: (4R)-ipsdienol + NADP(+) = (R)-(+)-citronellal + NADPH
Not balanced or not checked.
Compounds:
- (4R)-ipsdienol (MNXM30116; chebi:84970), C10H16O, charge 0, SMILES C=CC(=C)C[C@@H](O)C=C(C)C
- NADP(+) (MNXM5; chebi:58349), C21H25N7O17P3, charge -3, SMILES NC(=O)C1=CC=C[N+]([C@@H]2O[C@H](COP(=O)([O-])OP(=O)([O-])OC[C@H]3O[C@@H](N4C=NC5=C4N=CN=C5N)[C@H](OP(=O)([O-])[O-])[C@@H]3O)[C@@H](O)[C@H]2O)=C1
- (R)-(+)-citronellal (MNXM5387; chebi:299), C10H18O, charge 0, SMILES CC(C)=CCC[C@@H](C)CC=O
- NADPH (MNXM738702; chebi:57783), C21H26N7O17P3, charge -4, SMILES NC(=O)C1=CN([C@@H]2O[C@H](COP(=O)([O-])OP(=O)([O-])OC[C@H]3O[C@@H](N4C=NC5=C4N=CN=C5N)[C@H](OP(=O)([O-])[O-])[C@@H]3O)[C@@H](O)[C@H]2O)C=CC1

The same reaction in each source database:
- ModelSEED: NADP + 3 H+ + (+)-ipsdienol = NADPH + (R)-(+)-Citronellal

Names: alcohol dehydrogenase [NAD(P)+]; ALCOHOL-DEHYDROGENASE-NADP+-RXN.c.metaexp.CPD-12885_CPD-8835_NADP_NADPH; alcohol dehydrogenase [NAD(P)]; alcohol:NAD(P)+ oxidoreductase; aldehyde reductase (NADPH/NADH); retinal reductase; alcohol dehydrogenase [NAD(P)(+)]
EC numbers: 1.1.1.71 (alcohol dehydrogenase [NAD(P)(+)])
Source identifiers: ModelSEED rxn35971
MetaNetX MNXR181306
